Possible mechanisms underlying the impairment of the HIF-1A pathway by hyperglycemia (1)
The Possible Mechanisms Underlying the Impairment of HIF-1α Pathway Signaling in Hyperglycemia and the Beneficial Effects of Certain Therapies. Haijuan Xiao, et al. Int J Med Sci. 2013;10(10):1412-1421. PMC3752727, F1

Possible mechanisms underlying the impairment of the HIF-1α pathway by hyperglycemia (1). A, B, C, D: the effects of MGO on HIF-1α; A: The covalent modification of HIF-1α leads to decreased dimerization of HIF-1α and HIF-1β, and further reduces the binding of HIF-1 and HRE; B: The covalent modification of p300 leads to inhibition of the interaction of CTAD and p300, which decreases the transactivation ability of HIF-1α; C: The covalent modification of HIF-1α increases its association with HSP40/70, which recruits CHIP and leads to HIF-1α proteasomal degradation; D: The exposure of RPE cells to MGO leads to destabilization of HIF-1α; E: Hyperglycemia increases the sensitivity of hydroxyl HIF-1α to VHL machinery; F: Hyperglycemia suppresses CTAD and NTAD, and finally reduces the transactivation ability of HIF-1α; G: In HDF and HDMEC, osmolarity is one of the mechanisms of hyperglycemia action; H: The impairment of HIF-1α stabilization by hyperglycemia is mediated by proteasomal degradation. CBP: CREB binding protein; CHIP: carboxyl terminus of the Hsc70-interacting protein; CREB: cAMP-response element binding protein; CTAD: carboxy-terminal transactivation domain; HDF: human dermal fibroblast; HDMEC: human dermal microvascular endothelial cells; HIF-1: hypoxia-inducible factor 1; HREs: hypoxia response elements; Hsc70: heat-shock cognate protein 70; Hsp40/70: heat shock protein 40/70; MGO: methylglyoxal; NTAD: amino-terminal transactivation domain; OH: hydroxy; PHDs: prolyl hydroxylases; RPE: retinal pigment epithelial cells; Ub: ubiquitin; VHL: Von Hippel-Lindau protein.

Possible Homo sapiens genes, matched automatically to the figure's text: STUB1, HIF1A, EP300, CREBBP, EIF4E, OPN1LW, PAG1, PCBP4, DNAJB1, DNAJB1P1, HSPA1A, HSPA4, VHL
